Reaction: NADH (MNXM10) + NH4(+) (MNXM729302) + a 2-oxo acid = an L-alpha-amino acid (MNXM381) + NAD(+) (MNXM8) + H2O (WATER)
Not balanced or not checked.

The same reaction in each source database:
- KEGG: L-Amino acid + NAD+ + H2O <=> 2-Oxo acid + Ammonia + NADH + H+
- MetaCyc: an L-amino acid + H2O + NAD+ => a 2-oxo carboxylate + ammonium + NADH + H+

Names: L-amino-aicd:NAD+ oxidoreductase (deaminating); L-amino-acid dehydrogenase
EC numbers: 1.4.1.5 (L-amino-acid dehydrogenase)
Source identifiers: KEGG R01258, MetaCyc L-AMINO-ACID-DEHYDROGENASE-RXN
MetaNetX MNXR147194
